# (R)-Dihydrodaidzein <=> (S)-Dihydrodaidzein
KEGG reaction R13055

Equation
(R)-Dihydrodaidzein <=> (S)-Dihydrodaidzein

Compounds
* (R)-Dihydrodaidzein (C22556, C15H12O4)
* (S)-Dihydrodaidzein (C22557, C15H12O4)

Substrate-product pairs
* (R)-Dihydrodaidzein / (S)-Dihydrodaidzein (RC03574)

Pathways
* Degradation of flavonoids (map00946)
* Metabolic pathways (map01100)

Modules
* Equol biosynthesis, daidzein => equol (M00966)

Enzymes
* (EC 5.1.-.-)

Orthologs
* dihydrodaizein racemase (ddrc, K26175)

Comment
* dihydrodaizein racemase

References
* Shimada Y et al. Identification of a novel dihydrodaidzein racemase essential for biosynthesis of equol from daidzein in Lactococcus sp. strain 20-92. Appl Environ Microbiol 78:4902-7 (2012) PMID:22582059
